Reaction: 1-14:0-2-lysophosphatidylcholine (MNXM1091648) + (9Z)-octadecenoate (MNXM1364393) = Phosphatidylcholine(14:0/18:1(9Z)) (MNXM1093706) + H2O (WATER)
Not balanced or not checked.
Compounds:
- 1-14:0-2-lysophosphatidylcholine (MNXM1091648; biggM:1agpc140)
- (9Z)-octadecenoate (MNXM1364393; chebi:30823), C18H33O2, charge -1, SMILES CCCCCCCC/C=C\CCCCCCCC(=O)[O-]
- Phosphatidylcholine(14:0/18:1(9Z)) (MNXM1093706; biggM:pc1401819Z)
- H2O (WATER; mnx:WATER), H2O, charge 0, SMILES [H]O[H]

The same reaction in each source database:
- BiGG: H+ + Octadecenoate (n-C18:1) + 1-14:0-2-lysophosphatidylcholine = H2O H2O + Phosphatidylcholine(14:0/18:1(9Z))

Names: Phospholipase A2 (14:0/18:1(9Z)) (phosphatidylcholine)

Source identifiers: BiGG PLA2PC_MYRS_OLE_c
MetaNetX MNXR160904
